Reaction: NADH (MNXM10) + H(+) (MNXM1) + 4-isopropylbenzaldehyde (MNXM5879) = 4-isopropylbenzyl alcohol (MNXM5878) + NAD(+) (MNXM8)
Mass and charge balanced.
Compounds:
- NADH (MNXM10; chebi:57945), C21H27N7O14P2, charge -2, SMILES NC(=O)C1=CN([C@@H]2O[C@H](COP(=O)([O-])OP(=O)([O-])OC[C@H]3O[C@@H](N4C=NC5=C4N=CN=C5N)[C@H](O)[C@@H]3O)[C@@H](O)[C@H]2O)C=CC1
- H(+) (MNXM1; mnx:PROTON), H, charge 1, SMILES [H+]
- 4-isopropylbenzaldehyde (MNXM5879; chebi:28671), C10H12O, charge 0, SMILES CC(C)C1=CC=C(C=O)C=C1
- 4-isopropylbenzyl alcohol (MNXM5878; chebi:27628), C10H14O, charge 0, SMILES CC(C)C1=CC=C(CO)C=C1
- NAD(+) (MNXM8; chebi:57540), C21H26N7O14P2, charge -1, SMILES NC(=O)C1=CC=C[N+]([C@@H]2O[C@H](COP(=O)([O-])OP(=O)([O-])OC[C@H]3O[C@@H](N4C=NC5=C4N=CN=C5N)[C@H](O)[C@@H]3O)[C@@H](O)[C@H]2O)=C1

The same reaction in each source database:
- KEGG: p-Cumic alcohol + NAD+ <=> 4-Isopropylbenzaldehyde + NADH + H+
- MetaCyc: 4-isopropylbenzyl alcohol + NAD+ => p-cumic aldehyde + NADH + H+
- ModelSEED: NAD + p-Cumic alcohol = NADH + H+ + Cuminaldehyde

Names: p-cumic alcohol:NAD+ oxidoreductase; R05232; p-Cumic alcohol:NAD+ oxidoreductase; p-cumic alcohol dehydrogenase; aryl-alcohol dehydrogenase
EC numbers: 1.1.1.90 (aryl-alcohol dehydrogenase); 1.1.1.M33
Source identifiers: KEGG R05232, MetaCyc RXN-662, ModelSEED rxn03547
MetaNetX MNXR109408
